ms2i6A (cpd23012) in ModelSEED biochemistry

formula C16H21N5O10P2R2S, charge -2; SMILES *OP(=O)([O-])OC[C@H]1O[C@@H](n2cnc3c(NCC=C(C)C)nc(SC)nc32)[C@H](O)[C@@H]1OP(=O)([O-])O*

Synonyms: 2-(methylsulfanyl)-N6-dimethylallyladenosine37 in tRNA; 2-(methylsulfanyl)-N6-prenyladenosine37 in tRNA; 2-methylsulfanyl-N(6)-dimethylallyladenosine(37) in tRNA; 2-methylsulfanyl-N6-dimethylallyladenosine37 in tRNA; 2-methylthio-N6-dimethylallyladenosine37 in tRNA; N6-(3-methylbut-2-en-1-yl)-2-(methylsulfanyl)adenosine37 in tRNA; a tRNA containing 2-methylsulfanyl-N6-dimethylallyladenosine37; ms2i6A37

MetaCyc CPD-11592

Formed in:
- S-Adenosyl-L-methionine + 2-sulfanyl-N6-dimethylallyladenosine37 in tRNA <=> S-Adenosyl-homocysteine + H+ + ms2i6A (rxn40904)
- 2 S-Adenosyl-L-methionine + Donor-H2 + N-6-isopentyl adenosine-37 tRNA + Sulfurated-Sulfur-Acceptors <=> S-Adenosyl-homocysteine + L-Methionine + 2 H+ + 5'-Deoxyadenosine + Acceptor + ms2i6A + Unsulfurated-Sulfur-Acceptors (rxn45948, EC 2.8.4.3)
- 2 S-Adenosyl-L-methionine + Donor-H2 + N(6)-dimethylallyladenosine(37) in tRNA + [sulfur carrier]-SH <=> S-Adenosyl-homocysteine + L-Methionine + 2 H+ + 5'-Deoxyadenosine + ms2i6A + Sulfur-Acceptors + [sulfur carrier]-H (rxn50599)
Consumed in:
- O2 + 2 H+ + ms2i6A <=> H2O + 2-methylthio-cis-ribozeatin (rxn21099)
- O2 + ms2i6A + Donor-H2 <=> H2O + Acceptor + 2-methylthio-cis-ribozeatin (rxn44641)
- O2 + ms2i6A + Donor-H2 <=> H2O + Sulfur-Acceptors + N(6)-[(2E)-4-hydroxy-3-methylbut-2-en-1-yl]-2-(methylsulfanyl)adenosine(37) in tRNA (rxn55953)
- O2 + ms2i6A + Donor-H2 <=> H2O + Acceptor + N6-[(2E)-4-hydroxy-3-methylbut-2-en-1-yl]-2-(methylsulfanyl)adenosine37 in tRNA (rxn57273)